SynGO synapse annotation of Ache
GO-CAM causal activity model. Organism: Rattus norvegicus.
Rationale: "Figure 5. Selective increase in AChE content in the synaptic cleft after muscle training." "Conclusion: Overall, our study supports a functional role for the G4 AChE tetramer in the neuromuscular synapse" 11/12/2017 Pim - The authors show that a membrane attached form of AChE is responsible for the increase of ACh-esterase activity in the muscle. The term 'synaptic cleft (GO:0043083)' is selected based on the site of activity of the non-membrane bound variants and the membrane bound variant together.. Experimental description: "Electron micrographs of cross sections through EDL muscles isolated from control (A) and trained (B) rats, specifically labeled for AChE by the Nanogold-Fas conjugate."
Gene products: Ache

Annotated activities:
1. activity of Ache [PMID 26820598]
   occurs in: synaptic cleft (part of neuromuscular junction) [PMID 26820598]